MNXR135198: S-Adenosyl-L-methionine:tRNA (guanosine-2'-O-)-methyltransferase

Reaction: S-adenosyl-L-homocysteine (MNXM1102167) + tRNA containing 2'-O-methylguanosine (MNXM92685) = S-adenosyl-L-methionine (MNXM1363767) + tRNA (MNXM91319)
Not balanced or not checked.
EC numbers: 2.1.1.34 (tRNA (guanosine(18)-2'-O)-methyltransferase)

The same reaction in each source database:
- ModelSEED rxn06279 (S-Adenosyl-L-methionine:tRNA (guanosine-2'-O-)-methyltransferase): S-Adenosyl-L-methionine + tRNA = S-Adenosyl-homocysteine + tRNA containing 2'-O-methylguanosine
